Drug group: Pomaglumetad methionil
KEGG drug group DG02201

[Members]
D10896  Pomaglumetad methionil (INN)
D09949  Pomaglumetad methionil (USAN)
